Pathway figure: Roles of Caspases in Necrotic Cell Death
Paper: Roles of Caspases in Necrotic Cell Death. Junying Yuan, et al. Cell. ;167(7):1693-1704. PMC5381727, Figure 2
Text mining of the figure suggests these Homo sapiens genes: NLRP3, NLRC4, AIM2, IL1B, HMGB1, IL16

Caption: TNF ligation with the TNFR1 receptor induces pro-caspase-8 recruitment to the activated TNFR1 signaling complex-I via FADD. Pro-caspase-8 cleavage and activation results in an active caspase-8, which limits complex-I activity by cleaving RIPK1. c-FLIPS inhibits caspase-8 activity, whereas c-FLIPL can partially promote it. In complex-I, RIPK1 is ubiquitinated by cIAP1/2, TRAF2 and the LUBAC complex, resulting in K63-linked and M1-linked chains, respectively. IKKα/β/NEMO and TAK1/TAB2/3 kinase complexes are recruited to ubiquitinated RIPK1 and activated, inducing degradation of IκB and subsequent NFκB pathway activation, which results in expression of cytokines and A20. The latter inhibits RIPK1 and forms a negative feedback. RIPK1 is deubiquitinated by CYLD and A20 in complex-I to promote formation of complex-II. Caspase-8 cleaves CYLD and RIPK1 to inhibit complex-II formation. Canonical complex-IIa is formed independent of RIPK1 kinase activity, where FADD and caspase-8 are recruited to RIPK1. RIPK1-dependent apoptosis (RDA) complex-IIa forms downstream of RIPK1 kinase activity and is negatively influenced by IKKα/β/NEMO and TAK1/TAB2/3 kinase complexes. Both the canonical and RDA complex-IIa promote activation of caspase-8/caspase3/7 cascade and execution of apoptotic cell death. Under the conditions of caspase-8 inhibition, complex-IIb/necrosome is formed, to which RIPK3 is recruited downstream of RIPK1 kinase activity. Complex-IIb/necrosome results in phosphorylation of MLKL and execution of necrotic cell death. RIPK1 inhibitor Nec-1 inhibits both RDA complex-IIa and complex-IIb/necrosome. Activated RIPK1 is marked with *.
